Reaction: alpha-D-glucose 6-phosphate = D-glucopyranose 1-phosphate
Mass and charge balanced.

The same reaction in each source database:
- BiGG: Alpha-D-glucose 6 phosphate = D-Glucose 1-phosphate
- SABIO-RK: D-Glucose 1-phosphate = alpha-D-Glucose 6-phosphate

Names: Phosphoglucomutase; Phosphoglucomutase, chloroplast; phosphoglucomutase (alpha-D-glucose-1,6-bisphosphate-dependent); phosphoglucomutase (glucose-cofactor)
EC numbers: 5.4.2.2 (phosphoglucomutase (alpha-D-glucose-1,6-bisphosphate-dependent)); 5.4.2.5 (phosphoglucomutase (glucose-cofactor))
Source identifiers: BiGG PGCM, BiGG PGMTh, SABIO-RK 11
MetaNetX MNXR192017
